Regulon: Atu5239 regulon
Species: Agrobacterium tumefaciens str. C58 (Cereon)
Database: RegPrecise 3
Regulator family: LacI
Regulator locus tag: Atu5239
Regulog: Atu5239 - Rhizobiales
Regulator type: Transcription factor
Size: 8 genes in 2 operons
Method: comparative genomics reconstruction; positions are relative to the first gene's start codon

Regulated operons:
- dsd-Atu5234-Atu5235-Atu5236-Atu5237-COG3608-Atu5239. Sites: TAATGACAACGTTACCATCA at -64 (score 6.3); CAATGACAACGATACCATCG at -27 (score 6.1). Genes: dsd (Atu5233): D-serine deaminase; Atu5234: ABC transporter, membrane spanning protein; Atu5235: ABC transporter, membrane spanning protein (amino acid); Atu5236: ABC transporter ATP-binding protein; Atu5237: ABC transporter substrate-binding protein; COG3608 (Atu5238): Predicted deacylase; Atu5239: Transcriptional regulator, LacI family.
- COG0251. Sites: CGATGGTATCGTTGTCATTG at -125 (score 6.1); TGATGGTAACGTTGTCATTA at -88 (score 6.3). Genes: COG0251 (Atu5232): Putative translation initiation inhibitor, yjgF family.
